Curated chemical-gene interactions, Comparative Toxicogenomics Database
Organism: Mus musculus

Effects on cell and tissue processes:
- the compound inhibits the reaction [Isoflurane affects positive regulation of apoptotic signaling pathway], in Neurons, Cells, Cultured (PMID 23922164)

Compound: butin (MeSH C051437)
